SynGO synapse annotation of Magi2
Organism: Rattus norvegicus
Type: Gene Ontology causal activity model
Rationale: Fig. 1, MAGI2 overexpression in hippocampal neurons increase dendritic spines head width, the proportion of mushroom-type spines and maturation of dendritic spines. Literal: "Following S-SCAM expression, as shown in Figure 1C-E, there was a specific increase in spine head width by 24%... with no significant change in the spine length.... The cumulative plot of spine head width showed a uniform right shift, indicating that S-SCAM overexpression targeted all spines rather than a specific population (Fig. 1F; p < 0.001). Cumulative plot analysis of dendritic spine length did not show a significant difference between GFP control and S-SCAM overexpressed neurons (Fig. 1G; p = 0.35). The increase of spine head width after S-SCAM overexpression was accompanied by the increased proportion of mushroom-type spines (46% for GFP vs 62% for S-SCAM; p < 0.05) while decreasing the proportion of thin-type spines (37% for GFP vs 24% for S-SCAM; p < 0.05; Fig. 1H). There was no significant difference in stubby-type (16% GFP vs 12% S-SCAM; p = 0.33) and forked-type spines (1% GFP vs 2% S-SCAM; p = 0.17) following S-SCAM transfection. These results collectively indicate that increasing S-SCAM levels in hippocampal neurons promote the maturation of dendritic spines." Fig. 2, MAGI2 overexpression modify synaptic levels of some PSD proteins in excitatory synapses of hippocampal neurons Literal: "S-SCAM overexpression drastically increased GKAP puncta intensity at dendritic spines by 2.5-fold (Fig. 2A,B), when compared with nontransfected (Non-txf) neighboring neurons.... The increase of synaptic GKAP levels after S-SCAM overexpression was accompanied by a small decrease (14%) in GKAP puncta density ... (Fig. 2C), which was smaller than the decrease in spine density (~40% reduction; Fig. 1B). Further analyses indicated that S-SCAM overexpression increased the population of dendritic spines containing multiple GKAP puncta at the expense of single puncta spines ... (Fig. 2D,E). In contrast to GKAP, increased S-SCAM levels led to only a modest (1.2-fold) increase of PSD-95 intensity at dendritic spines ...(Fig. 2A,B). Surprisingly, despite the large increase in GKAP levels at dendritic spines, the levels of Shank, a GKAP-binding scaffolding protein, were reduced by 17% ... (Fig. 2A,B). Furthermore, the puncta densities of both PSD-95 and Shank were greatly reduced (by 44% for PSD-95; by 62% for Shank ...) (Fig. 2C), to a degree greater than the spine density reduction (by 30%; Fig. 1B).Together, these results demonstrate that increasing S-SCAM levels led to drastic changes in the protein composition of PSD scaffolding proteins." Fig. 3, MAGI2 overexpression specifically increases AMPA-type glutamate receptors at synapses. Literal: "We have found that increasing S-SCAM levels in hippocampal neurons led to a drastic increase in the amount of all three major GluA subunits (GluA1, GluA2, and GluA3) at dendritic spines (Fig. 3A,B). Surface staining of these proteins indicated that S-SCAM increased the surface expression of GluA1 (sGluA1) and GluA2 (sGluA2) at the dendritic spines as well (Fig. 3C,D).... However, the total expression levels of these proteins, as measured by the staining intensities in the soma and dendrites, did not change significantly (Fig. 3A; quantified in 3B). This suggests that the increase of AMPARs in the dendritic spine came at the expense of AMPARs localized outside dendritic spines. Since S-SCAM overexpression promoted the maturation of dendritic spines, we also examined the number of dendritic spines lacking sGluA2, which measures silent synapses indirectly. Remarkably, as shown in a Figure 3E, S-SCAM overexpression greatly reduced the percentage of the spines lacking sGluA2 ..., consistent with synapse maturation. Blocking NMDAR activity withAPV( 100miroM) did not prevent the S-SCAM-induced increase of sGluA2 levels (Fig. 3F,G...), indicating that the increase of AMPAR by S-SCAM overexpression is an activity-independent process. In contrast to AMPAR, GluN1 or GluN2B levels at dendritic spines were not significantly affected by S-SCAM overexpression (Fig. 3H, I), indicating that S-SCAM overexpression specifically increased AMPAR levels at synapses. Together, these data indicate that S-SCAM overexpression promoted the accumulation and/or stabilization of AMPARs at dendritic spines." Fig. 4D-O, MAGI2 knockdown by RNAi reduces surface AMPARs and led to the loss of dendritic spines Litaral: "We first examined the effect of S-SCAM RNAi on GluA2, a major subunit of AMPARs in the hippocampal neurons. S-SCAM RNAi reduced both the intensity and number of sGluA2 puncta significantly (Fig. 4D-F). The reduction of sGluA2 intensity started to show as early as 1 d post-transfection of S-SCAM RNAi and reached 60% of control levels 3 d post-transfection (Fig. 4E). The reduction of sGluA2 puncta density became statistically significant 2 d post-transfection (Fig. 4F) and was reduced to 17% of control level after 3 d... The reduction in sGluA2 was accompanied by a significant increase in the proportion of dendritic spines lacking sGluA2 staining ... (Fig. 4G). These data clearly indicate that S-SCAM RNAi removes sGluA2 from dendritic spines. S-SCAM RNAi also had a dramatic effect on dendritic spines Fig. 4B,D; GFP channels). Knockdown of S-SCAM reduced the dendritic spine density (Fig. 4H) and the size of dendritic spines ... (Fig. 4I). Furthermore, S-SCAM knockdown increased the proportion of stubby spines at the expense of mushroom-type mature spines (Fig. 4J). These data suggest that losing S-SCAM from synapses promotes the collapse of mushroom-type dendritic spines to stubby ones, which are eliminated eventually. Consistent with the reduction in the number of dendritic spines, S-SCAM RNAi greatly reduced the puncta density of PSD-95 ... (Fig. 4K,L) and Bassoon ... (Fig. 4L), indicating the reduction of overall synapse numbers. To further confirm the specificity of S-SCAM RNAi effect, we performed a "rescue" experiment with S-SCAM RNAi-resistant S-SCAM .... When rescuing S-SCAM-r was coexpressed with S-SCAM RNAi, the amount of sGluR2 was increased to a level similar to S-SCAM overexpression (Fig. 4M,N) and the number of dendritic spines was similarly restored (Fig. 4O). Thus, the effect of S-SCAM RNAi on AMPARs and dendritic spines was specifically related to the loss of S-SCAM proteins and not caused by non specific effect of RNAi. Together, these data point out that S-SCAM is an essential scaffolding molecule for the stabilization/maintenance of AMPARs and dendritic spines. Fig. 5, MAGI2 specifically modulates AMPAR-mediated synaptic transmission. Litaral: "we measured AMPAR mEPSCs after transfecting dissociated hippocampal culture neurons with S-SCAM or S-SCAM RNAi constructs. Increasing S-SCAM levels enhanced AMPA mEPSC amplitudes ... (Fig. 5A-C), while S-SCAM RNAi reduces AMPA mEPSC amplitudes ... (Fig. 5A-C). We did not observe significant changes in the AMPA mEPSC frequency after S-SCAM overexpression ... despite the reduction in dendritic spine density. This is likely due to the "unsilencing" of silent synapses by acquiring AMPAR (Fig. 3E). In contrast, S-SCAM RNAi greatly reduced mEPSC frequency ... consistent with the reduction in synapse numbers after S-SCAM RNAi (Fig. 4H). Therefore, S-SCAM levels directly influence synaptic AMPAR levels. S-SCAM overexpression in CA1 pyramidal neurons of hippocampal slices cultured by sindbis virus infection drastically increased AMPAR-mediated synaptic transmission measured at -60 mV ... (Fig. 5E,F). In contrast, we did not detect significant changes in the NMDAR-mediated responses measured at +40 mV ... (Fig. 5E,G), indicating that S-SCAM overexpression did not affect NMDAR-mediated synaptic transmission significantly. Importantly, S-SCAM-infected neurons showed a significant increase in the AMPA/NMDA ratio ... (Fig. 5H), indicating that S-SCAM overexpression specifically increased the AMPA component of excitatory synaptic transmission. We did not find a significant difference in the PPR of S-SCAM-infected CA1 neurons from uninfected neighboring neurons (Fig. 5I, J ), indicating that S-SCAM overexpression did not change presynaptic function significantly." Fig. 8C-F MAGI2 overexpression blocks NMDA-induced AMPAR internalization and induction of hippocampal LTD. Literal: "Consistent with this idea, hippocampal CA1 neurons infected with S-SCAM-virus indeed showed no induction of LTD (Fig. 8C,D)... In contrast, neighboring uninfected CA1 neurons exhibited a pathway-specific robust and stable LTD. ... Inclusion of APV in the bathing medium completely abolished the LTD formation indicating that the LTD is NMDAR dependent. CA1 neurons transfected with S-SCAM RNAi showed normal LTD indistinguishable from Non-txf neighboring neurons (Fig. 8E,F). Together, these results suggest that S-SCAM is not involved in the regulation of LTD-forming AMPAR pool.". Experimental description: Experiments of MAGI2 overexpression and knockdown with sh-interference are made in rat. Literal from M&M "Neuron transfection and immunocytochemistry. Dissociated hippocampal neuron culture was prepared from E18 embryos of either sex as described previously (Lee et al., 2002)". 9/11/2017 Pim - Species of overexpressed MAGI2 protein was not stated: "Myc- or GFP-tagged S-SCAM expression constructs were obtained from Dr. Y. Hata (Tokyo Medical and Dental University, Tokyo, Japan)"

Annotated activities:
1. structural constituent of postsynaptic density, enabled by Magi2 [RNAi, cell-based assay, confocal microscopy, immunodetection assay, over expression analysis: PMID 22593065]
   occurs in: glutamatergic synapse (part of hippocampal formation) [PMID 22593065]

Gene products: Magi2